EC 4.6.1.12: 2-C-methyl-D-erythritol 2,4-cyclodiphosphate synthase (BRENDA) (part 1 of 2)
Reaction: 2-phospho-4-(cytidine 5'-diphospho)-2-C-methyl-D-erythritol = 2-C-methyl-D-erythritol 2,4-cyclodiphosphate + CMP
Class: Lyases > Phosphorus-oxygen lyases > Phosphorus-oxygen lyases (only sub-subclass identified to date)
Synonyms: MECDP-synthase, MECPS, MCS, YgbB protein, MECDP synthase, IspDF, IspE, MEC synthase, 2C-methyl-D-erythrol-2,4-cyclodiphosphate synthase, MECS, MECP, cMEPP synthase, IspF, 2-C-methyl-D-erythritol 2,4-cyclodiphosphate synthase, YGBB, 2-methylerythritol 2,4-cyclodiphosphate synthase, 2C-methyl-D-erythritol-2,4-cyclodiphosphate synthase, ME-CPP synthase, 2C-methyl-D-erythritol 2,4-cyclodiphosphate synthase, MDS, 2-C-methyl-D-erythritol-2,4-cyclodiphosphate synthase
BRENDA pathways: isoprenoid biosynthesis
KEGG pathways: Biosynthesis of secondary metabolites; Terpenoid backbone biosynthesis
MetaCyc pathways: methylerythritol phosphate pathway I; methylerythritol phosphate pathway II

Protein:
- Escherichia coli, Agrobacterium tumefaciens, Campylobacter jejuni, Plasmodium sp., Arabidopsis thaliana, Cephalotaxus harringtonia, Mycobacterium tuberculosis, Mycobacterium tuberculosis Rv3582c, Vitis vinifera x Vitis riparia, Vitis vinifera x Vitis vinifera, Mycobacterium tuberculosis H37Rv, Brassica rapa, Rauvolfia verticillata, Stevia rebaudiana [Campbell 2002, Gabrielsen 2004, Steinbacher 2002, Sgraja 2005, Illarionova 2006, Hsieh 2006, Chen 2008, Narayanasamy 2008, Battilana 2009, Geist 2010, Narayanasamy 2010, Jung 2012, Zheng 2011, Mandal 2015]
- MR1; Shewanella oneidensis, Shewanella oneidensis MR1 [Ni 2004]
- ispD and ispF genes are fused and encode a bifunctional 4-diphosphocytidyl-2C-methyl-D-erythritol synthase and 2C-methyl-D-erythritol 2,4-cyclodiphosphate synthase; Agrobacterium tumefaciens [Lherbet 2006]
- A1X5Y0; Taxus x media [Jin 2006]
- HbMCS (A9ZN12); Hevea brasiliensis [Sando 2008]
- ispF (P44815); Haemophilus influenzae [Lehmann 2002]
- IspF (P62368); Plasmodium falciparum [Rohdich 2001]
- IspF (P62369); Plasmodium falciparum, Plasmodium falciparum NF54 [Geist 2010]
- ispF (P62617); Escherichia coli [Takagi 2000, Richard 2002, Gabrielsen 2004, Herz 2000, Kemp 2002, Baumgartner 2007, Ramsden 2009]
- ispF (P9WKG5) (H37Rv); Mycobacterium tuberculosis, Mycobacterium tuberculosis H37Rv [Geist 2010]
- ispF (Q06756); Bacillus subtilis, Bacillus subtilis 168 [Liu 2018]
- ispF (Q0Q5B3); Stevia rebaudiana [Kumar 2012]
- ispF (Q8RQP5); Thermus thermophilus [Kishida 2003]
- ISPF (Q9CAK8); Arabidopsis thaliana [Calisto 2007, Geist 2010]
- MECPS (D3G6G3); Taxus x media [Liu 2009]
- mecps (Q1EDG4); Ginkgo biloba [Kim 2006]

Natural substrates and products:
- depletion of MEC synthase has an early and significant impact on cell wall biosynthesis and leads ultimately to cell death; Escherichia coli [Campbell 2002]
- 2-phospho-4-(cytidine 5'-diphospho)-2-C-methyl-D-erythritol -> 2-C-methyl-D-erythritol 2,4-cyclodiphosphate + CMP; Mycobacterium tuberculosis, Mycobacterium tuberculosis H37Rv, Brassica rapa, Stevia rebaudiana, Rauvolfia verticillata [Narayanasamy 2010, Jung 2012, Kumar 2012, Zheng 2011]
- 2-phospho-4-(cytidine 5'-diphospho)-2-C-methyl-D-erythritol -> 2-C-methyl-D-erythritol 2,4-cyclodiphosphate + CMP (involved in mevalonate-independent biosynthesis of isoprenoids); Escherichia coli [Steinbacher 2002]
- 2-phospho-4-(cytidine 5'-diphospho)-2C-methyl-D-erythritol -> 2C-methyl-D-erythritol-2,4-cyclodiphosphate + CMP (nonmevalonate pathway of isoprenoid biosynthesis); Plasmodium falciparum [Rohdich 2001]

Substrates and products:
- active site including CDP-binding sites (Asp140Gly142 and Leu184Leu189Ser190Lys216Thr217Glu219). Owns a 60 amino-acid plastidial transit peptide at its N-terminus; Taxus x media [Liu 2009]
- bifunctional 4-diphosphocytidyl-2C-methyl-D-erythritol synthase/2C-methyl-D-erythritol 2,4-cyclodiphosphate synthase enzyme associates in solution with 4-diphosphocytidyl-2C-methyl-D-erythritol kinase, i.e. ispE protein. No evidence for substrate channeling during the three enzymes subsequent catalytic reactions; Agrobacterium tumefaciens [Lherbet 2006]
- 2-phospho-4-(cytidine 5'-diphospho)-2-C-methyl-D-erythritol -> 2-C-methyl-D-erythritol 2,4-cyclodiphosphate + CMP; Escherichia coli, Ginkgo biloba, Mycobacterium tuberculosis, Plasmodium falciparum, Arabidopsis thaliana, Plasmodium falciparum NF54, Mycobacterium tuberculosis H37Rv [Takagi 2000, Sgraja 2005, Kim 2006, Geist 2010]
- 2-phospho-4-(cytidine 5'-diphospho)-2C-methyl-D-erythritol -> 2C-methyl-D-erythritol-2,4-cyclodiphosphate + CMP; Escherichia coli, Plasmodium falciparum, Hevea brasiliensis, Cephalotaxus harringtonia, Mycobacterium tuberculosis, Mycobacterium tuberculosis Rv3582c [Takagi 2000, Rohdich 2001, Richard 2002, Herz 2000, Sando 2008, Chen 2008, Narayanasamy 2008]
- 2-phospho-4-(cytidine 5'-diphospho)-2C-methyl-D-erythritol -> 2C-methyl-D-erythritol-2,4-cyclodiphosphate + CMP (at low rate); Plasmodium falciparum [Rohdich 2001]
- 4-diphosphocytidyl-2C-methyl-D-erythritol -> 2C-methyl-D-erythritol 3,4-cyclophosphate + CMP (at low rate); Plasmodium falciparum [Rohdich 2001]

Metals and ions:
- the tetrahedrally arranged transition metal binding site, potentially occupied by Mn2+, sits at the base of the active site cleft. A phosphate oxygen of 2-C-methyl-D-erythritol-2,4-cyclodiphosphate and the side chains of Asp8, His10, and His42 occupy the metal side chains of Asp8, His10, and His42 occupy the metal side coordination sphere; Escherichia coli [Richard 2002]
- Co2+ (preferred); Arabidopsis thaliana [Geist 2010]
- Mg2+ (Mg2+ or Mn2+ are required); Plasmodium falciparum [Rohdich 2001]
- Mg2+ (Mg2+ or Mn2+, positioned between the alpha- and beta-phosphates of the substrate, acts in concert with the Zn2+ to align and polarize the substrate for catalysis); Escherichia coli [Ramsden 2009]
- Mg2+ (Mn2+ or Mg2+ required); Escherichia coli [Herz 2000]
- Mg2+ (dependent on); Escherichia coli [Steinbacher 2002]
- Mg2+ (preference); Escherichia coli, Mycobacterium tuberculosis [Geist 2010]
- Mg2+ (preferred); Arabidopsis thaliana [Geist 2010]
- Mn2+; Escherichia coli [Sgraja 2005]
- Mn2+ (Mg2+ or Mn2+ are required); Plasmodium falciparum [Rohdich 2001]
- Mn2+ (Mg2+ or Mn2+, positioned between the alpha- and beta-phosphates of the substrate, acts in concert with the Zn2+ to align and polarize the substrate for catalysis); Escherichia coli [Ramsden 2009]
- Mn2+ (Mn2+ or Mg2+ required); Escherichia coli [Herz 2000]
- Mn2+ (a Mn2+ with octahedral geometry, is positioned between the alpha and beta phosphates acting in concert with the Zn2+ to align and polarize the substrate for catalysis); Escherichia coli [Kemp 2002]
- Mn2+ (preferred); Arabidopsis thaliana [Geist 2010]
- Na+ (presence of tetrahedral Zn2+ in one of the metal-binding sites and an octahedral sodium ion in the second metal site in absence of substrate); Shewanella oneidensis [Ni 2004]
- Zinc (tightly binds one zinc ion per subunit of the trimer at the active site, which helps to position the substrate for direct attack of the 2-phosphate group on the beta-phosphate); Escherichia coli [Steinbacher 2002]
- Zn2+; Escherichia coli [Sgraja 2005]
- Zn2+ (Zn2+-binding site, addition of a Zn2+-binding moiety may prove valuable in assisting the design of potent and selective inhibitors); Escherichia coli [Ramsden 2009]
- Zn2+ (active site contains a Zn2+ with tetrahedral coordination); Escherichia coli [Kemp 2002]
- Zn2+ (active site including a Zn2+ ligand (Asp92-His94-His126)); Taxus x media [Liu 2009]
- Zn2+ (presence of tetrahedral Zn2+ in one of the metal-binding sites and an octahedral sodium ion in the second metal site in absence of substrate); Shewanella oneidensis [Ni 2004]

Inhibitors (-):
- 5-(1,3-benzodioxol-5-ylamino)-5-oxopentanoic acid, 2-[(2,6-diaminopyrimidin-4-yl)sulfanyl]acetamide and 4-(5-amino-1,3,4-oxadiazol-2-yl)-1,2,5-oxadiazol-3-amine are inactive. Activity with compounds 2-amino-N-hydroxy-acetimidic acid, N-hydroxy-nicotinimidic acid, 5-bromo-thiophene-2-sulfonic acid amide, 4-bromobenzenesulfonamide and 4-(4-dimethylamino-phenylazo)-benzenesulfonamide are not measurable; Escherichia coli [Ramsden 2009]
- (+)-(S)-ethyl (2Z)-5-(1-benzofuran-2-yl)-2-(3,5-dibromo-4-hydroxybenzylidene)-7-methyl-3-oxo-2,3-dihydro-5H-[1,3]thiazolo[3,2-a]pyrimidine-6-carboxylate; Arabidopsis thaliana, Escherichia coli, Mycobacterium tuberculosis, Plasmodium falciparum [Geist 2010]
- (+/-)-(2Z)-2-(3,5-dibromo-4-hydroxybenzylidene)-5,7-dimethyl-3-oxo-2,3-dihydro-5H-[1,3]thiazolo[3,2-a]pyrimidine-6-carboxylic acid; Arabidopsis thaliana, Escherichia coli, Mycobacterium tuberculosis, Plasmodium falciparum [Geist 2010]
- (+/-)-(2Z)-2-(3,5-dibromo-4-hydroxybenzylidene)-7-methyl-3-oxo-5-(2-thienyl)-2,3-dihydro-5H-[1,3]thiazolo[3,2-a]pyrimidine-6-carboxylic acid; Arabidopsis thaliana, Escherichia coli, Mycobacterium tuberculosis, Plasmodium falciparum [Geist 2010]
- (+/-)-benzyl (2Z)-2-(3,5-dibromo-4-hydroxybenzylidene)-7-methyl-3-oxo-5-(2-thienyl)-2,3-dihydro-5H-[1,3]thiazolo[3,2-a]pyrimidine-6-carboxylate; Arabidopsis thaliana, Escherichia coli, Mycobacterium tuberculosis, Plasmodium falciparum [Geist 2010]
- (+/-)-benzyl 6-methyl-4-(2-thienyl)-2-thioxo-1,2,3,4-tetra-hydropyrimidine-5-carboxylate; Arabidopsis thaliana, Mycobacterium tuberculosis, Plasmodium falciparum [Geist 2010]
- (+/-)-ethyl (2Z)-2-(3,5-dibromo-4-hydroxybenzylidene)-5-(4-methoxyphenyl)-7-methyl-3-oxo-2,3-dihydro-5H-[1,3]thiazolo[3,2-a]pyrimidine-6-carboxylate; Arabidopsis thaliana, Escherichia coli, Mycobacterium tuberculosis, Plasmodium falciparum [Geist 2010]
- (+/-)-ethyl (2Z)-2-(3,5-dibromo-4-hydroxybenzylidene)-7-methyl-3-oxo-5-(2-thienyl)-2,3-dihydro-5H-[1,3]thiazolo[3,2-a]pyrimidine-6-carboxylate; Arabidopsis thaliana, Escherichia coli, Mycobacterium tuberculosis, Plasmodium falciparum [Geist 2010]
- (+/-)-ethyl (2Z)-2-(3,5-difluoro-4-hydroxybenzylidene)-7-methyl-3-oxo-5-(2-thienyl)-2,3-dihydro-5H-[1,3]thiazolo[3,2-a]pyrimidine-6-carboxylate; Arabidopsis thaliana, Escherichia coli, Mycobacterium tuberculosis, Plasmodium falciparum [Geist 2010]
- (+/-)-ethyl (2Z)-2-(3-bromo-4-hydroxybenzylidene)-7-methyl-3-oxo-5-(2-thienyl)-2,3-dihydro-5H-[1,3]thiazolo[3,2-a]pyrimidine-6-carboxylate; Arabidopsis thaliana, Escherichia coli, Mycobacterium tuberculosis, Plasmodium falciparum [Geist 2010]
- (+/-)-ethyl (2Z)-2-(4-hydroxybenzylidene)-7-methyl-3-oxo-5-(2-thienyl)-2,3-dihydro-5H-[1,3]thiazolo[3,2-a]pyrimidine-6-carboxylate; Arabidopsis thaliana, Escherichia coli, Mycobacterium tuberculosis, Plasmodium falciparum [Geist 2010]
- (+/-)-ethyl (2Z)-2-(4-methoxybenzylidene)-7-methyl-3-oxo-5-(2-thienyl)-2,3-dihydro-5H-[1,3]thiazolo[3,2-a]pyrimidine-6-carboxylate; Arabidopsis thaliana, Mycobacterium tuberculosis, Plasmodium falciparum [Geist 2010]
- (+/-)-ethyl (2Z)-2-[4-(acetyloxy)-3,5-dibromobenzylidene]-5-(1-benzofuran-2-yl)-7-methyl-3-oxo-2,3-dihydro-5H-[1,3]thiazolo-[3,2-a]pyrimidine-6-carboxylate; Arabidopsis thaliana, Escherichia coli, Mycobacterium tuberculosis, Plasmodium falciparum [Geist 2010]
- (+/-)-ethyl (2Z)-5-(1-benzofuran-2-yl)-2-(3,5-dibromo-4-hydroxybenzylidene)-7-methyl-3-oxo-2,3-dihydro-5H-[1,3]thiazolo[3,2-a]pyrimidine-6-carboxylate; Arabidopsis thaliana, Escherichia coli, Mycobacterium tuberculosis, Plasmodium falciparum [Geist 2010]
- (+/-)-ethyl (2Z)-5-(1-benzofuran-2-yl)-2-(3,5-dichloro-4-hydroxybenzylidene)-7-methyl-3-oxo-2,3-dihydro-5H-[1,3]thiazolo[3,2-a]pyrimidine-6-carboxylate; Arabidopsis thaliana, Escherichia coli, Mycobacterium tuberculosis, Plasmodium falciparum [Geist 2010]
- (+/-)-ethyl 4-(4-methoxyphenyl)-6-methyl-2-thioxo-1,2,3,4-tetrahydro-pyrimidine-5-carboxylate; Arabidopsis thaliana, Mycobacterium tuberculosis, Plasmodium falciparum [Geist 2010]
- (-)-(R)-ethyl (2Z)-5-(1-benzofuran-2-yl)-2-(3,5-dibromo-4-hydroxybenzylidene)-7-methyl-3-oxo-2,3-dihydro-5H-[1,3]thiazolo[3,2-a]pyrimidine-6-carboxylate; Arabidopsis thaliana, Escherichia coli, Mycobacterium tuberculosis, Plasmodium falciparum [Geist 2010]
- 2-amino-N-hydroxy-3-(1-H-indol-3-yl)-propionimidic acid (highest affinity of all the ligands examined, due to Zn2+-hydroxamate coordination, KD value of 0.0019 mM); Escherichia coli [Ramsden 2009]
- 4-amino-1-(3-O-phosphono-a-D-lyxofuranosyl)pyrimidin-2(1H)-one; Escherichia coli [Ramsden 2009]
- 4-amino-1-[(2S,3aS,4S,6R,6aR)-2-hydroxy-6-(hydroxymethyl)-2-oxidotetrahydrofuro[3,4-d][1,3,2]dioxaphosphol-4-yl]pyrimidin-2(1H)-one (KD value of 20.5 mM); Escherichia coli [Ramsden 2009]
- 4-amino-1-[(4aR,6R,7R,7aS)-2,7-dihydroxy-2-oxidotetrahydro-4H-furo[3,2-d][1,3,2]dioxaphosphinin-6-yl]pyrimidin-2(1H)-one (KD value of 0.925 mM); Escherichia coli [Ramsden 2009]
- 5-fluorocytidine (KD value of 2.02 mM); Escherichia coli [Ramsden 2009]
- artesunate; Plasmodium falciparum [Geist 2010]
- Chloroquine; Plasmodium falciparum [Geist 2010]
- Cidofovir (KD value of ca. 40 mM); Escherichia coli [Ramsden 2009]
- Cytosine arabinoside monophosphate (KD value of 18.91 mM); Escherichia coli [Ramsden 2009]
- EDTA (5 mM. Activity can be restored by the addition of Mg2+ to a concentration of 10 mM); Plasmodium falciparum [Rohdich 2001]
- N-([4-[(4-amino-2-oxopyrimidin-1(2H)-yl)methyl]-1-naphthyl]methyl)-4-chlorobenzamide (1 mM, 52% inhibition); Escherichia coli [Baumgartner 2007]
- N-([4-[(4-amino-2-oxopyrimidin-1(2H)-yl)methyl]-1-naphthyl]methyl)benzamide (1 mM, 59% inhibition); Escherichia coli [Baumgartner 2007]
- N-[4-[(6-aminopyridin-3-yl)amino]-3-methylbenzyl]-4-(trifluoromethyl)benzamide (1 mM, 60% inhibition); Escherichia coli [Baumgartner 2007]

IC50:
- 0.000007 mM for artesunate (inhibition of strains NF54 as measured by red blood cell assay); Plasmodium falciparum [Geist 2010]
- 0.000013 mM for Chloroquine (inhibition of strains NF54 as measured by red blood cell assay); Plasmodium falciparum [Geist 2010]
- 0.0015 mM for (+/-)-ethyl (2Z)-2-(3,5-dibromo-4-hydroxybenzylidene)-5-(4-methoxyphenyl)-7-methyl-3-oxo-2,3-dihydro-5H-[1,3]thiazolo[3,2-a]pyrimidine-6-carboxylate (inhibition of strains NF54 as measured by red blood cell assay); Plasmodium falciparum [Geist 2010]
- 0.0015 mM for (+/-)-ethyl (2Z)-2-(3,5-dibromo-4-hydroxybenzylidene)-7-methyl-3-oxo-5-(2-thienyl)-2,3-dihydro-5H-[1,3]thiazolo[3,2-a]pyrimidine-6-carboxylate (inhibition of strains NF54 as measured by red blood cell assay); Plasmodium falciparum [Geist 2010]
- 0.0016 mM for (+/-)-ethyl (2Z)-2-(3-bromo-4-hydroxybenzylidene)-7-methyl-3-oxo-5-(2-thienyl)-2,3-dihydro-5H-[1,3]thiazolo[3,2-a]pyrimidine-6-carboxylate (inhibition of strains NF54 as measured by red blood cell assay); Plasmodium falciparum [Geist 2010]
- 0.0019 mM for (+/-)-ethyl (2Z)-5-(1-benzofuran-2-yl)-2-(3,5-dichloro-4-hydroxybenzylidene)-7-methyl-3-oxo-2,3-dihydro-5H-[1,3]thiazolo[3,2-a]pyrimidine-6-carboxylate (inhibition of strains NF54 as measured by red blood cell assay); Plasmodium falciparum [Geist 2010]
- 0.002 mM for (+/-)-benzyl (2Z)-2-(3,5-dibromo-4-hydroxybenzylidene)-7-methyl-3-oxo-5-(2-thienyl)-2,3-dihydro-5H-[1,3]thiazolo[3,2-a]pyrimidine-6-carboxylate (inhibition of strains NF54 as measured by red blood cell assay); Plasmodium falciparum [Geist 2010]
- 0.0021 mM for (+/-)-benzyl (2Z)-2-(3,5-dibromo-4-hydroxybenzylidene)-7-methyl-3-oxo-5-(2-thienyl)-2,3-dihydro-5H-[1,3]thiazolo[3,2-a]pyrimidine-6-carboxylate (photometric assay, in 100 mm Tris-HCl buffer, pH 8.0, 0.4 mM NADH, 1 mM ATP, 1 mM phosphoenolpyruvate, 10 mM MgCl2, 0.02 U of IspF protein, 0.5 U of CMP kinase, 0.5 U of pyruvate kinase, and 0.5 U of lactate dehydrogenase, at 22°C); Mycobacterium tuberculosis [Geist 2010]
- 0.0028 mM for (+/-)-ethyl (2Z)-2-(4-methoxybenzylidene)-7-methyl-3-oxo-5-(2-thienyl)-2,3-dihydro-5H-[1,3]thiazolo[3,2-a]pyrimidine-6-carboxylate (inhibition of strains NF54 as measured by red blood cell assay); Plasmodium falciparum [Geist 2010]
- 0.0032 mM for (+/-)-ethyl (2Z)-2-(3,5-dibromo-4-hydroxybenzylidene)-5-(4-methoxyphenyl)-7-methyl-3-oxo-2,3-dihydro-5H-[1,3]thiazolo[3,2-a]pyrimidine-6-carboxylate (photometric assay, in 100 mm Tris-HCl buffer, pH 8.0, 0.4 mM NADH, 1 mM ATP, 1 mM phosphoenolpyruvate, 10 mM MgCl2, 0.02 U of IspF protein, 0.5 U of CMP kinase, 0.5 U of pyruvate kinase, and 0.5 U of lactate dehydrogenase, at 22°C); Arabidopsis thaliana [Geist 2010]
- 0.0032 mM for (+/-)-ethyl (2Z)-2-(4-hydroxybenzylidene)-7-methyl-3-oxo-5-(2-thienyl)-2,3-dihydro-5H-[1,3]thiazolo[3,2-a]pyrimidine-6-carboxylate (inhibition of strains NF54 as measured by red blood cell assay); Plasmodium falciparum [Geist 2010]
- 0.0039 mM for (+/-)-ethyl (2Z)-5-(1-benzofuran-2-yl)-2-(3,5-dibromo-4-hydroxybenzylidene)-7-methyl-3-oxo-2,3-dihydro-5H-[1,3]thiazolo[3,2-a]pyrimidine-6-carboxylate (inhibition of strains NF54 as measured by red blood cell assay); Plasmodium falciparum [Geist 2010]
- 0.0051 mM for (+/-)-ethyl (2Z)-2-(3,5-dibromo-4-hydroxybenzylidene)-5-(4-methoxyphenyl)-7-methyl-3-oxo-2,3-dihydro-5H-[1,3]thiazolo[3,2-a]pyrimidine-6-carboxylate (photometric assay, in 100 mm Tris-HCl buffer, pH 8.0, 0.4 mM NADH, 1 mM ATP, 1 mM phosphoenolpyruvate, 10 mM MgCl2, 0.02 U of IspF protein, 0.5 U of CMP kinase, 0.5 U of pyruvate kinase, and 0.5 U of lactate dehydrogenase, at 22°C); Mycobacterium tuberculosis [Geist 2010]
- 0.0061 mM for (+/-)-ethyl (2Z)-2-(3,5-dibromo-4-hydroxybenzylidene)-7-methyl-3-oxo-5-(2-thienyl)-2,3-dihydro-5H-[1,3]thiazolo[3,2-a]pyrimidine-6-carboxylate (photometric assay, in 100 mm Tris-HCl buffer, pH 8.0, 0.4 mM NADH, 1 mM ATP, 1 mM phosphoenolpyruvate, 10 mM MgCl2, 0.02 U of IspF protein, 0.5 U of CMP kinase, 0.5 U of pyruvate kinase, and 0.5 U of lactate dehydrogenase, at 22°C); Mycobacterium tuberculosis [Geist 2010]
- 0.0063 mM for (+/-)-ethyl 4-(4-methoxyphenyl)-6-methyl-2-thioxo-1,2,3,4-tetrahydro-pyrimidine-5-carboxylate (inhibition of strains NF54 as measured by red blood cell assay); Plasmodium falciparum [Geist 2010]
- 0.0068 mM for (+/-)-ethyl (2Z)-2-(3,5-dibromo-4-hydroxybenzylidene)-7-methyl-3-oxo-5-(2-thienyl)-2,3-dihydro-5H-[1,3]thiazolo[3,2-a]pyrimidine-6-carboxylate (photometric assay, in 100 mm Tris-HCl buffer, pH 8.0, 0.4 mM NADH, 1 mM ATP, 1 mM phosphoenolpyruvate, 10 mM MgCl2, 0.02 U of IspF protein, 0.5 U of CMP kinase, 0.5 U of pyruvate kinase, and 0.5 U of lactate dehydrogenase, at 22°C); Arabidopsis thaliana [Geist 2010]
- 0.0074 mM for (+/-)-ethyl (2Z)-5-(1-benzofuran-2-yl)-2-(3,5-dichloro-4-hydroxybenzylidene)-7-methyl-3-oxo-2,3-dihydro-5H-[1,3]thiazolo[3,2-a]pyrimidine-6-carboxylate (photometric assay, in 100 mm Tris-HCl buffer, pH 8.0, 0.4 mM NADH, 1 mM ATP, 1 mM phosphoenolpyruvate, 10 mM MgCl2, 0.02 U of IspF protein, 0.5 U of CMP kinase, 0.5 U of pyruvate kinase, and 0.5 U of lactate dehydrogenase, at 22°C); Mycobacterium tuberculosis [Geist 2010]
- 0.0079 mM for (+/-)-ethyl (2Z)-5-(1-benzofuran-2-yl)-2-(3,5-dibromo-4-hydroxybenzylidene)-7-methyl-3-oxo-2,3-dihydro-5H-[1,3]thiazolo[3,2-a]pyrimidine-6-carboxylate (photometric assay, in 100 mm Tris-HCl buffer, pH 8.0, 0.4 mM NADH, 1 mM ATP, 1 mM phosphoenolpyruvate, 10 mM MgCl2, 0.02 U of IspF protein, 0.5 U of CMP kinase, 0.5 U of pyruvate kinase, and 0.5 U of lactate dehydrogenase, at 22°C); Arabidopsis thaliana [Geist 2010]
- 0.0079 mM for (+/-)-ethyl (2Z)-5-(1-benzofuran-2-yl)-2-(3,5-dichloro-4-hydroxybenzylidene)-7-methyl-3-oxo-2,3-dihydro-5H-[1,3]thiazolo[3,2-a]pyrimidine-6-carboxylate (photometric assay, in 100 mm Tris-HCl buffer, pH 8.0, 0.4 mM NADH, 1 mM ATP, 1 mM phosphoenolpyruvate, 10 mM MgCl2, 0.02 U of IspF protein, 0.5 U of CMP kinase, 0.5 U of pyruvate kinase, and 0.5 U of lactate dehydrogenase, at 22°C); Arabidopsis thaliana [Geist 2010]
- 0.0089 mM for (+)-(S)-ethyl (2Z)-5-(1-benzofuran-2-yl)-2-(3,5-dibromo-4-hydroxybenzylidene)-7-methyl-3-oxo-2,3-dihydro-5H-[1,3]thiazolo[3,2-a]pyrimidine-6-carboxylate (photometric assay, in 100 mm Tris-HCl buffer, pH 8.0, 0.4 mM NADH, 1 mM ATP, 1 mM phosphoenolpyruvate, 10 mM MgCl2, 0.02 U of IspF protein, 0.5 U of CMP kinase, 0.5 U of pyruvate kinase, and 0.5 U of lactate dehydrogenase, at 22°C); Arabidopsis thaliana [Geist 2010]
- 0.0096 mM for (+/-)-ethyl (2Z)-2-(3,5-dibromo-4-hydroxybenzylidene)-7-methyl-3-oxo-5-(2-thienyl)-2,3-dihydro-5H-[1,3]thiazolo[3,2-a]pyrimidine-6-carboxylate (photometric assay, in 100 mm Tris-HCl buffer, pH 8.0, 0.4 mM NADH, 1 mM ATP, 1 mM phosphoenolpyruvate, 10 mM MgCl2, 0.02 U of IspF protein, 0.5 U of CMP kinase, 0.5 U of pyruvate kinase, and 0.5 U of lactate dehydrogenase, at 22°C); Plasmodium falciparum [Geist 2010]
- 0.011 mM for (+/-)-ethyl (2Z)-2-(3,5-dibromo-4-hydroxybenzylidene)-5-(4-methoxyphenyl)-7-methyl-3-oxo-2,3-dihydro-5H-[1,3]thiazolo[3,2-a]pyrimidine-6-carboxylate (photometric assay, in 100 mm Tris-HCl buffer, pH 8.0, 0.4 mM NADH, 1 mM ATP, 1 mM phosphoenolpyruvate, 10 mM MgCl2, 0.02 U of IspF protein, 0.5 U of CMP kinase, 0.5 U of pyruvate kinase, and 0.5 U of lactate dehydrogenase, at 22°C); Plasmodium falciparum [Geist 2010]
- 0.012 mM for (+/-)-benzyl (2Z)-2-(3,5-dibromo-4-hydroxybenzylidene)-7-methyl-3-oxo-5-(2-thienyl)-2,3-dihydro-5H-[1,3]thiazolo[3,2-a]pyrimidine-6-carboxylate (photometric assay, in 100 mm Tris-HCl buffer, pH 8.0, 0.4 mM NADH, 1 mM ATP, 1 mM phosphoenolpyruvate, 10 mM MgCl2, 0.02 U of IspF protein, 0.5 U of CMP kinase, 0.5 U of pyruvate kinase, and 0.5 U of lactate dehydrogenase, at 22°C); Arabidopsis thaliana [Geist 2010]
- 0.013 mM for (+/-)-ethyl (2Z)-5-(1-benzofuran-2-yl)-2-(3,5-dibromo-4-hydroxybenzylidene)-7-methyl-3-oxo-2,3-dihydro-5H-[1,3]thiazolo[3,2-a]pyrimidine-6-carboxylate (photometric assay, in 100 mm Tris-HCl buffer, pH 8.0, 0.4 mM NADH, 1 mM ATP, 1 mM phosphoenolpyruvate, 10 mM MgCl2, 0.02 U of IspF protein, 0.5 U of CMP kinase, 0.5 U of pyruvate kinase, and 0.5 U of lactate dehydrogenase, at 22°C); Mycobacterium tuberculosis [Geist 2010]
- 0.014 mM for (+)-(S)-ethyl (2Z)-5-(1-benzofuran-2-yl)-2-(3,5-dibromo-4-hydroxybenzylidene)-7-methyl-3-oxo-2,3-dihydro-5H-[1,3]thiazolo[3,2-a]pyrimidine-6-carboxylate (photometric assay, in 100 mm Tris-HCl buffer, pH 8.0, 0.4 mM NADH, 1 mM ATP, 1 mM phosphoenolpyruvate, 10 mM MgCl2, 0.02 U of IspF protein, 0.5 U of CMP kinase, 0.5 U of pyruvate kinase, and 0.5 U of lactate dehydrogenase, at 22°C); Mycobacterium tuberculosis [Geist 2010]
- 0.015 mM for (-)-(R)-ethyl (2Z)-5-(1-benzofuran-2-yl)-2-(3,5-dibromo-4-hydroxybenzylidene)-7-methyl-3-oxo-2,3-dihydro-5H-[1,3]thiazolo[3,2-a]pyrimidine-6-carboxylate (photometric assay, in 100 mm Tris-HCl buffer, pH 8.0, 0.4 mM NADH, 1 mM ATP, 1 mM phosphoenolpyruvate, 10 mM MgCl2, 0.02 U of IspF protein, 0.5 U of CMP kinase, 0.5 U of pyruvate kinase, and 0.5 U of lactate dehydrogenase, at 22°C); Arabidopsis thaliana [Geist 2010]
- 0.0176 mM for (+/-)-benzyl 6-methyl-4-(2-thienyl)-2-thioxo-1,2,3,4-tetra-hydropyrimidine-5-carboxylate (inhibition of strains NF54 as measured by red blood cell assay); Plasmodium falciparum [Geist 2010]
- 0.018 mM for (+/-)-(2Z)-2-(3,5-dibromo-4-hydroxybenzylidene)-7-methyl-3-oxo-5-(2-thienyl)-2,3-dihydro-5H-[1,3]thiazolo[3,2-a]pyrimidine-6-carboxylic acid (inhibition of strains NF54 as measured by red blood cell assay); Plasmodium falciparum [Geist 2010]
- 0.018 mM for (+/-)-ethyl (2Z)-2-(3,5-dibromo-4-hydroxybenzylidene)-5-(4-methoxyphenyl)-7-methyl-3-oxo-2,3-dihydro-5H-[1,3]thiazolo[3,2-a]pyrimidine-6-carboxylate (photometric assay, in 100 mm Tris-HCl buffer, pH 8.0, 0.4 mM NADH, 1 mM ATP, 1 mM phosphoenolpyruvate, 10 mM MgCl2, 0.02 U of IspF protein, 0.5 U of CMP kinase, 0.5 U of pyruvate kinase, and 0.5 U of lactate dehydrogenase, at 22°C); Escherichia coli [Geist 2010]
- 0.018 mM for (+/-)-ethyl (2Z)-5-(1-benzofuran-2-yl)-2-(3,5-dichloro-4-hydroxybenzylidene)-7-methyl-3-oxo-2,3-dihydro-5H-[1,3]thiazolo[3,2-a]pyrimidine-6-carboxylate (photometric assay, in 100 mm Tris-HCl buffer, pH 8.0, 0.4 mM NADH, 1 mM ATP, 1 mM phosphoenolpyruvate, 10 mM MgCl2, 0.02 U of IspF protein, 0.5 U of CMP kinase, 0.5 U of pyruvate kinase, and 0.5 U of lactate dehydrogenase, at 22°C); Plasmodium falciparum [Geist 2010]
- 0.018 mM for (-)-(R)-ethyl (2Z)-5-(1-benzofuran-2-yl)-2-(3,5-dibromo-4-hydroxybenzylidene)-7-methyl-3-oxo-2,3-dihydro-5H-[1,3]thiazolo[3,2-a]pyrimidine-6-carboxylate (photometric assay, in 100 mm Tris-HCl buffer, pH 8.0, 0.4 mM NADH, 1 mM ATP, 1 mM phosphoenolpyruvate, 10 mM MgCl2, 0.02 U of IspF protein, 0.5 U of CMP kinase, 0.5 U of pyruvate kinase, and 0.5 U of lactate dehydrogenase, at 22°C); Mycobacterium tuberculosis [Geist 2010]
- 0.02 mM for (+/-)-(2Z)-2-(3,5-dibromo-4-hydroxybenzylidene)-5,7-dimethyl-3-oxo-2,3-dihydro-5H-[1,3]thiazolo[3,2-a]pyrimidine-6-carboxylic acid (inhibition of strains NF54 as measured by red blood cell assay); Plasmodium falciparum [Geist 2010]
- 0.022 mM for (-)-(R)-ethyl (2Z)-5-(1-benzofuran-2-yl)-2-(3,5-dibromo-4-hydroxybenzylidene)-7-methyl-3-oxo-2,3-dihydro-5H-[1,3]thiazolo[3,2-a]pyrimidine-6-carboxylate (photometric assay, in 100 mm Tris-HCl buffer, pH 8.0, 0.4 mM NADH, 1 mM ATP, 1 mM phosphoenolpyruvate, 10 mM MgCl2, 0.02 U of IspF protein, 0.5 U of CMP kinase, 0.5 U of pyruvate kinase, and 0.5 U of lactate dehydrogenase, at 22°C); Plasmodium falciparum [Geist 2010]
- 0.032 mM for (+)-(S)-ethyl (2Z)-5-(1-benzofuran-2-yl)-2-(3,5-dibromo-4-hydroxybenzylidene)-7-methyl-3-oxo-2,3-dihydro-5H-[1,3]thiazolo[3,2-a]pyrimidine-6-carboxylate (photometric assay, in 100 mm Tris-HCl buffer, pH 8.0, 0.4 mM NADH, 1 mM ATP, 1 mM phosphoenolpyruvate, 10 mM MgCl2, 0.02 U of IspF protein, 0.5 U of CMP kinase, 0.5 U of pyruvate kinase, and 0.5 U of lactate dehydrogenase, at 22°C); Plasmodium falciparum [Geist 2010]
- 0.032 mM for (+/-)-ethyl (2Z)-2-(3,5-dibromo-4-hydroxybenzylidene)-7-methyl-3-oxo-5-(2-thienyl)-2,3-dihydro-5H-[1,3]thiazolo[3,2-a]pyrimidine-6-carboxylate (photometric assay, in 100 mm Tris-HCl buffer, pH 8.0, 0.4 mM NADH, 1 mM ATP, 1 mM phosphoenolpyruvate, 10 mM MgCl2, 0.02 U of IspF protein, 0.5 U of CMP kinase, 0.5 U of pyruvate kinase, and 0.5 U of lactate dehydrogenase, at 22°C); Escherichia coli [Geist 2010]
- 0.032 mM for (+/-)-ethyl (2Z)-5-(1-benzofuran-2-yl)-2-(3,5-dibromo-4-hydroxybenzylidene)-7-methyl-3-oxo-2,3-dihydro-5H-[1,3]thiazolo[3,2-a]pyrimidine-6-carboxylate (photometric assay, in 100 mm Tris-HCl buffer, pH 8.0, 0.4 mM NADH, 1 mM ATP, 1 mM phosphoenolpyruvate, 10 mM MgCl2, 0.02 U of IspF protein, 0.5 U of CMP kinase, 0.5 U of pyruvate kinase, and 0.5 U of lactate dehydrogenase, at 22°C); Plasmodium falciparum [Geist 2010]
- 0.035 mM for (+/-)-benzyl (2Z)-2-(3,5-dibromo-4-hydroxybenzylidene)-7-methyl-3-oxo-5-(2-thienyl)-2,3-dihydro-5H-[1,3]thiazolo[3,2-a]pyrimidine-6-carboxylate (photometric assay, in 100 mm Tris-HCl buffer, pH 8.0, 0.4 mM NADH, 1 mM ATP, 1 mM phosphoenolpyruvate, 10 mM MgCl2, 0.02 U of IspF protein, 0.5 U of CMP kinase, 0.5 U of pyruvate kinase, and 0.5 U of lactate dehydrogenase, at 22°C); Plasmodium falciparum [Geist 2010]
- 0.036 mM for (+/-)-ethyl (2Z)-5-(1-benzofuran-2-yl)-2-(3,5-dichloro-4-hydroxybenzylidene)-7-methyl-3-oxo-2,3-dihydro-5H-[1,3]thiazolo[3,2-a]pyrimidine-6-carboxylate (photometric assay, in 100 mm Tris-HCl buffer, pH 8.0, 0.4 mM NADH, 1 mM ATP, 1 mM phosphoenolpyruvate, 10 mM MgCl2, 0.02 U of IspF protein, 0.5 U of CMP kinase, 0.5 U of pyruvate kinase, and 0.5 U of lactate dehydrogenase, at 22°C); Escherichia coli [Geist 2010]
- 0.039 mM for (-)-(R)-ethyl (2Z)-5-(1-benzofuran-2-yl)-2-(3,5-dibromo-4-hydroxybenzylidene)-7-methyl-3-oxo-2,3-dihydro-5H-[1,3]thiazolo[3,2-a]pyrimidine-6-carboxylate (photometric assay, in 100 mm Tris-HCl buffer, pH 8.0, 0.4 mM NADH, 1 mM ATP, 1 mM phosphoenolpyruvate, 10 mM MgCl2, 0.02 U of IspF protein, 0.5 U of CMP kinase, 0.5 U of pyruvate kinase, and 0.5 U of lactate dehydrogenase, at 22°C); Escherichia coli [Geist 2010]
- 0.056 mM for (+/-)-(2Z)-2-(3,5-dibromo-4-hydroxybenzylidene)-5,7-dimethyl-3-oxo-2,3-dihydro-5H-[1,3]thiazolo[3,2-a]pyrimidine-6-carboxylic acid (photometric assay, in 100 mm Tris-HCl buffer, pH 8.0, 0.4 mM NADH, 1 mM ATP, 1 mM phosphoenolpyruvate, 10 mM MgCl2, 0.02 U of IspF protein, 0.5 U of CMP kinase, 0.5 U of pyruvate kinase, and 0.5 U of lactate dehydrogenase, at 22°C); Plasmodium falciparum [Geist 2010]
- 0.058 mM for (+/-)-ethyl (2Z)-5-(1-benzofuran-2-yl)-2-(3,5-dibromo-4-hydroxybenzylidene)-7-methyl-3-oxo-2,3-dihydro-5H-[1,3]thiazolo[3,2-a]pyrimidine-6-carboxylate (photometric assay, in 100 mm Tris-HCl buffer, pH 8.0, 0.4 mM NADH, 1 mM ATP, 1 mM phosphoenolpyruvate, 10 mM MgCl2, 0.02 U of IspF protein, 0.5 U of CMP kinase, 0.5 U of pyruvate kinase, and 0.5 U of lactate dehydrogenase, at 22°C); Escherichia coli [Geist 2010]

References:
[Takagi 2000] Takagi, M.; Kuzuyama, T.; Kaneda, K.; Watanabe, H.; Dairi, T.; Seto, H. Studies on the nonmevalonate pathway: Formation of 2-C-methyl-D-erythritol 2,4-cyclodiphosphate from 2-phospho-4-(cytidine 5'-diphospho)-2-C-methyl-D-erythritol (2000), Tetrahedron Lett., 41, 3395-3398.
[Kishida 2003] Kishida, H.; Wada, T.; Unzai, S.; Kuzuyama, T.; Takagi, M.; Terada, T.; Shirouzu, M.; Yokoyama, S.; Tame, J.R.; Park, S.Y. Structure and catalytic mechanism of 2-C-methyl-D-erythritol 2,4-cyclodiphosphate (MECDP) synthase, an enzyme in the non-mevalonate pathway of isoprenoid synthesis (2003), Acta Crystallogr. Sect. D, 59, 23-31.
[Ni 2004] Ni, S.; Robinson, H.; Marsing, G.C.; Bussiere, D.E.; Kennedy, M.A. Structure of 2C-methyl-D-erythritol-2,4-cyclodiphosphate synthase from Shewanella oneidensis at 1.6 ANG: identification of farnesyl pyrophosphate trapped in a hydrophobic cavity (2004), Acta Crystallogr. Sect. D, D60, 1949-1957.
[Rohdich 2001] Rohdich, F.; Eisenreich, W.; Wungsintaweekul, J.; Hecht, S.; Schuhr, C.A.; Bacher, A. Biosynthesis of terpenoids. 2C-methyl-D-erythritol 2,4-cyclodiphosphate synthase (ispF) from Plasmodium falciparum (2001), Eur. J. Biochem., 268, 3190-3197.
[Campbell 2002] Campbell, T.L.; Brown, E.D. Characterization of the depletion of 2-C-methyl-D-erythritol-2,4-cyclodiphosphate synthase in Escherichia coli and Bacillus subtilis (2002), J. Bacteriol., 184, 5609-5618.
[Richard 2002] Richard, S.B.; Ferrer, J.L.; Bowman, M.E.; Lillo, A.M.; Tetzlaff, C.N.; Cane, D.E.; Noel, J.P. Structure and mechanism of 2-C-methyl-D-erythritol 2,4-cyclodiphosphate synthase. An enzyme in the mevalonate-independent isoprenoid biosynthetic pathway (2002), J. Biol. Chem., 277, 8667-8672.
[Gabrielsen 2004] Gabrielsen, M.; Bond, C.S.; Hallyburton, I.; Hecht, S.; Bacher, A.; Eisenreich, W.; Rohdich, F.; Hunter, W.N. Hexameric assembly of the bifunctional methylerythritol 2,4-cyclodiphosphate synthase and protein-protein associations in the deoxy-xylulose-dependent pathway of isoprenoid precursor biosynthesis (2004), J. Biol. Chem., 279, 52753-52761.
[Steinbacher 2002] Steinbacher, S.; Kaiser, J.; Wungsintaweekul, J.; Hecht, S.; Eisenreich, W.; Gerhardt, S.; Bacher, A.; Rohdich, F. Structure of 2C-methyl-D-erythritol-2,4-cyclodiphosphate synthase involved in mevalonate-independent biosynthesis of isoprenoids (2002), J. Mol. Biol., 316, 79-88.
[Herz 2000] Herz, S.; Wungsintaweekul, J.; Schuhr, C.A.; Hecht, S.; Lüttgen, H.; Sagner, S.; Fellermeier, M.; Eisenreich, W.; Zenk, M.H.; Bacher, A.; Rohdich, F. Biosynthesis of terpenoids: YgbB protein converts 4-diphosphocytidyl-2C-methyl-D-erythritol 2-phosphate to 2C-methyl-D-erythritol 2,4-cyclodiphosphate (2000), Proc. Natl. Acad. Sci. USA, 97, 2486-2490.
[Kemp 2002] Kemp, L.E.; Bond, C.S.; Hunter, W.N. Structure of 2C-methyl-D-erythritol 2,4-cyclodiphosphate synthase: an essential enzyme for isoprenoid biosynthesis and target for antimicrobial drug development (2002), Proc. Natl. Acad. Sci. USA, 99, 6591-6596.
[Lehmann 2002] Lehmann, C.; Lim, K.; Toedt, J.; Krajewski, W.; Howard, A.; Eisenstein, E.; Herzberg, O. Structure of 2C-methyl-D-erythrol-2,4-cyclodiphosphate synthase from Haemophilus influenzae: Activation by conformational transition (2002), Proteins, 49, 135-138.
[Sgraja 2005] Sgraja, T.; Kemp, L.E.; Ramsden, N.; Hunter, W.N. A double mutation of Escherichia coli 2C-methyl-D-erythritol-2,4-cyclodiphosphate synthase disrupts six hydrogen bonds with, yet fails to prevent binding of, an isoprenoid diphosphate (2005), Acta Crystallogr. Sect. F, F61, 625-629.
[Kim 2006] Kim, S.M.; Kuzuyama, T. Cloning and characterization of 2-C-methyl-D-erythritol 2,4-cyclodiphosphate synthase (MECS) gene from Ginkgo biloba (2006), Plant Cell Rep., 8, 829-835.
[Lherbet 2006] Lherbet, C.; Pojer, F.; Richard, S.B.; Noel, J.P.; Poulter, C.D. Absence of substrate channeling between active sites in the Agrobacterium tumefaciens IspDF and IspE enzymes of the methyl erythritol phosphate pathway (2006), Biochemistry, 45, 3548-3553.
[Illarionova 2006] Illarionova, V.; Kaiser, J.; Ostrozhenkova, E.; Bacher, A.; Fischer, M.; Eisenreich, W.; Rohdich, F. Nonmevalonate terpene biosynthesis enzymes as antiinfective drug targets: substrate synthesis and high-throughput screening methods (2006), J. Org. Chem., 71, 8824-8834.
[Baumgartner 2007] Baumgartner, C.; Eberle, C.; Diederich, F.; Lauw, S.; Rohdich, F.; Eisenreich, W.; Bacher, A. Structure-based design and synthesis of the first weak non-phosphate inhibitors for IspF, an enzyme in the non-mevalonate pathway of isoprenoid biosynthesis (2007), Helv. Chim. Acta, 90, 1043-1068.
[Jin 2006] Jin, H.; Gong, Y.; Guo, B.; Qiu, C.; Liu, D.; Miao, Z.; Sun, X.; Tang, K. Isolation and characterization of a 2C-methyl-D-erythritol 2,4-cyclodiphosphate synthase gene from Taxus media (2006), Mol. Biol., 40, 914-921.
[Hsieh 2006] Hsieh, M.; Goodman, H.M. Functional evidence for the involvement of Arabidopsis IspF homolog in the nonmevalonate pathway of plastid isoprenoid biosynthesis (2006), Planta, 223, 779-784.
[Calisto 2007] Calisto, B.M.; Perez-Gil, J.; Bergua, M.; Querol-Audi, J.; Fita, I.; Imperial, S. Biosynthesis of isoprenoids in plants: Structure of the 2C-methyl-D-erythritol 2,4-cyclodiphosphate synthase from Arabidopsis thaliana. Comparison with the bacterial enzymes (2007), Protein Sci., 16, 2082-2088.
[Sando 2008] Sando, T.; Takeno, S.; Watanabe, N.; Okumoto, H.; Kuzuyama, T.; Yamashita, A.; Hattori, M.; Ogasawara, N.; Fukusaki, E.; Kobayashi, A. Cloning and characterization of the 2-C-methyl-D-erythritol 4-phosphate (MEP) pathway genes of a natural-rubber producing plant, Hevea brasiliensis (2008), Biosci. Biotechnol. Biochem., 72, 2903-2917.
[Chen 2008] Chen, J.; Xiao, Y.; Di, P.; Yu, X.; Chen, W.; Zhang, L. Molecular cloning and characterization of a 2C-methyl-D: -erythritol 2,4-cyclodiphosphate synthase gene from Cephalotaxus harringtonia (2008), Mol. Biol. Rep., 36, 1749-1756.
[Narayanasamy 2008] Narayanasamy, P.; Eoh, H.; Crick, D.C. Chemoenzymatic synthesis of 4-diphosphocytidyl-2-C-methyl-D-erythritol: a substrate for IspE (2008), Tetrahedron Lett., 49, 4461-4463.
[Battilana 2009] Battilana, J.; Costantini, L.; Emanuelli, F.; Sevini, F.; Segala, C.; Moser, S.; Velasco, R.; Versini, G.; Stella Grando, M. The 1-deoxy-D: -xylulose 5-phosphate synthase gene co-localizes with a major QTL affecting monoterpene content in grapevine (2009), Theor. Appl. Genet., 118, 653-669.
[Geist 2010] Geist, J.G.; Lauw, S.; Illarionova, V.; Illarionov, B.; Fischer, M.; Graewert, T.; Rohdich, F.; Eisenreich, W.; Kaiser, J.; Groll, M.; Scheurer, C.; Wittlin, S.; Alonso-Gomez, J.L.; Schweizer, W.B.; Bacher, A.; Diederich, F. Thiazolopyrimidine inhibitors of 2-methylerythritol 2,4-cyclodiphosphate synthase (IspF) from Mycobacterium tuberculosis and Plasmodium falciparum (2010), ChemMedChem, 5, 1092-1101.
[Ramsden 2009] Ramsden, N.L.; Buetow, L.; Dawson, A.; Kemp, L.A.; Ulaganathan, V.; Brenk, R.; Klebe, G.; Hunter, W.N. A structure-based approach to ligand discovery for 2C-methyl-D-erythritol-2,4-cyclodiphosphate synthase: a target for antimicrobial therapy (2009), J. Med. Chem., 52, 2531-2542.
[Liu 2009] Liu, W.; Chen, M.; Yang, C.; Yang, Y.; Lan, X.; Liao, Z. A new 2-C-methyl-D-erythritol 2,4-cyclodiphosphate synthase gene from Taxus media: Cloning, characterization and functional complementation (2009), J. Med. Plant Res., 3, 395-402.
[Narayanasamy 2010] Narayanasamy, P.; Eoh, H.; Brennan, P.J.; Crick, D.C. Synthesis of 4-diphosphocytidyl-2-C-methyl-D-erythritol 2-phosphate and kinetic studies of Mycobacterium tuberculosis IspF, a potential drug target (2010), Chem. Biol., 17, 117-122.
[Jung 2012] Jung, Y.; Choi, J.; Sun, J.; Nou, I.; Cho, Y.; Kang, K. Molecular and functional characterization of a Brmecp gene encoding 2-C-methyl-D-erythritol 2,4-cyclodiphosphate synthase from Brassica rapa (2012), J. Plant Biotechnol., 39, 189-195.
[Kumar 2012] Kumar, H.; Singh, K.; Kumar, S. 2C-Methyl-D-erythritol 2,4-cyclodiphosphate synthase from Stevia rebaudiana Bertoni is a functional gene (2012), Mol. Biol. Rep., 39, 10971-10978.
[Zheng 2011] Zheng, Y.; Chen, M.; Yang, C.; Ming, X.; Liu, X.; Lan, X.; Liao, Z. Cloning and characterization of MECS and HDS genes from Rauvolfia verticillata (2011), Plant OMICS, 4, 82-90.
[Liu 2018] Liu, Z.; Jin, Y.; Tao, Y.; Wang, G. Crystal structure of IspF from Bacillus subtilis and absence of protein complex assembly amongst IspD/IspE/IspF enzymes in the MEP pathway (2018), Biosci. Rep., 38, BSR20171370 .
[Mandal 2015] Mandal, S.; Upadhyay, S.; Singh, V.P.; Kapoor, R. Enhanced production of steviol glycosides in mycorrhizal plants a concerted effect of arbuscular mycorrhizal symbiosis on transcription of biosynthetic genes (2015), Plant Physiol. Biochem., 89, 100-106 .